Uncharacterized trans-sulfuration enzyme YHR112C (YHR112C, UniProt P38716)

Organism: Saccharomyces cerevisiae S288C
General function: sulfur compound metabolic process

Reactions
L-Cysteine => hydron + Hydrogen sulfide + 2-Aminoacrylic acid

Pathways
Sulfur metabolism (PW002483); Sulfur metabolism (ec00920)

Metabolites
L-Cysteine; Hydrogen sulfide; hydron; 2-Aminoacrylic acid

Gene Ontology
Function: nucleus; cytoplasm; cystathionine beta-lyase activity; pyridoxal phosphate binding; sulfur compound metabolic process